Caption: Electrochemical oxidation pathway of MPA in the presence of sulfone compounds.
Paper: A green strategy for the synthesis of sulfone derivatives of p-methylaminophenol: Kinetic evaluation and antibacterial susceptibility. Davood Nematollahi, et al. Sci Rep. 2017;7:4436. PMC5493611, Figure 4
Pathway figure: Electrochemical oxidation pathway of MPA in the presence of sulfone compounds
